Type: peptide

Targets:
- δ receptor [OPRD1] (agonist, full agonist; pKi 8.0; human; PMID 9686407)
- κ receptor [OPRK1] (agonist, full agonist; pKi 9.7; human; PMID 9686407)
- μ receptor [OPRM1] (agonist, full agonist; pKi 8.8; human; PMID 9686407)

Ligand: dynorphin-(1-11)